Pathway figure: Potential mechanisms of PB2‐induced apoptosis in OS cells
Paper: Proanthocyanidin B2 inhibits proliferation and induces apoptosis of osteosarcoma cells by suppressing the PI3K/AKT pathway. Xinbo Wu, et al. J Cell Mol Med. 2020 Oct;24(20):11960-11971. PMC7579710, FIGURE 6
Candidate Homo sapiens genes, from OCR of the figure and alias matching: AKT1, BAX, BCL2, CPD

Caption: The potential mechanisms of PB2‐induced apoptosis in OS cells. PB2 affects the balance of anti‐apoptotic and pro‐apoptotic proteins through suppressing the PI3K/AKT signalling pathway. Moreover, PB2 increases the mitochondrial membrane permeability and causes the release of cyto‐C and AIF from mitochondrial into the cytoplasm, resulting in the activation of intrinsic apoptotic pathways and nuclear DNA agglutination
